Caption: Hypothetical pathways leading to SHBG expression and their modulation in the heart. A hypothetical intracellular pathway for SHBG expression in the cardiomyocytes. The same membrane receptors modulating SHBG expression in the liver could be expressed in the heart. Metabolic cues modulate the activity of the transcription factor hepatocyte nuclear factor 4-α (HNF4α), which leads to an increase in SHBG gene expression. The following are some of the questions that arise relating to the possible production and secretion of SHBG as an endocrine or paracrine mediator: (1) Can TNFα, IL-1β, and adiponectin modulate SHBG expression in cardiac tissue? (2) Is the heart involved in the release of soluble SHBG in a paracrine or endocrine way? (3) Can soluble SHBG trigger intracellular signaling pathways in the heart?
Paper: Classic and Novel Sex Hormone Binding Globulin Effects on the Cardiovascular System in Men. Carla Basualto-Alarcón, et al. Int J Endocrinol. 2021;2021:5527973. PMC8318754, F2
Pathway figure: Classic and Novel Sex Hormone Binding Globulin Effects on the Cardiovascular System in Men
